DIM2/PNO1 required for cotranscriptional ribosome assembly, pre-40S ribosome export
Organism: Saccharomyces cerevisiae S288C
Type: Gene Ontology causal activity model

Activities:
1. rRNA primary transcript binding, enabled by PNO1 [PMID 18755838]
   part of: ribosome assembly [PMID 18755838]
2. activity of PNO1 [PMID 18755838]
   is causally upstream of or within ribosomal small subunit export from nucleus [PMID 18755838]

Gene products: PNO1